MNXR157096: Exchange of SerLysHis

Reaction: Seryl-Lysyl-Histidine [side 1] = Seryl-Lysyl-Histidine [side 2]
Mass and charge balanced. Transport between compartments.

The same reaction in each source database:
- BiGG EX_serlyshis_e (Exchange of SerLysHis): Seryl-Lysyl-Histidine [model boundary] = Seryl-Lysyl-Histidine [extracellular]
